MNXR132380: reaction in the MetaNetX namespace

Reaction: GDP + alpha-1,3-fucosylated 3'-bisialyl biantennary N-glycan = GDP-L-fucose + 3'-bisialyl biantennary N-glycan
Not balanced or not checked.
Compounds:
- GDP (MNXM1103285; chebi:58189), C10H12N5O11P2, charge -3, SMILES NC1=NC2=C(N=CN2[C@@H]2O[C@H](COP(=O)([O-])OP(=O)([O-])[O-])[C@@H](O)[C@H]2O)C(=O)N1
- alpha-1,3-fucosylated 3'-bisialyl biantennary N-glycan (MNXM166930; sabiorkM:29499)
- GDP-L-fucose (MNXM1364175; chebi:17009), C16H25N5O15P2, charge 0, SMILES C[C@@H]1OC(OP(=O)(O)OP(=O)(O)OC[C@H]2O[C@@H](N3C=NC4=C3N=C(N)NC4=O)[C@H](O)[C@@H]2O)[C@@H](O)[C@H](O)[C@@H]1O
- 3'-bisialyl biantennary N-glycan (MNXM166045; sabiorkM:29500)
EC numbers: 2.4.1

The same reaction in each source database:
- SABIO-RK 13838: GDP-L-fucose + 3'-bisialyl biantennary N-glycan = GDP + alpha-1,3-fucosylated 3'-bisialyl biantennary N-glycan
